a cis,cis-delta7,25-3-oxo-C44:2-[acp] (cpd28434) in ModelSEED biochemistry

formula C58H106N3O10PR2S, charge 0; SMILES *[NH2+][C@@H](COP(=O)([O-])OCC(C)(C)[C@@H](O)C(=O)NCCC(=O)NCCSC(=O)CC(=O)CCC/C=C\CCCCCCCCCCCCCCCC/C=C\CCCCCCCCCCCCCCCCCC)C(*)=O

Synonyms: cis-cis-D7-25-3-oxo-C44-2-ACPs

MetaCyc cis-cis-D7-25-3-oxo-C44-2-ACPs

Formed in:
- Malonyl-acyl-carrierprotein- + a cis,cis-delta5,23-C42:2-[acp] <=> CO2 + Holo-ACP-Synthases + a cis,cis-delta7,25-3-oxo-C44:2-[acp] (rxn26627, EC 2.3.1.179)
- Malonyl-acyl-carrierprotein- + a cis,cis-delta5,23-C42:2-[acp] <=> CO2 + ACP + a cis,cis-delta7,25-3-oxo-C44:2-[acp] (rxn46224)
Consumed in:
- NADPH + H+ + a cis,cis-delta7,25-3-oxo-C44:2-[acp] <=> NADP + a cis,cis-delta7,25-3-hydroxyC44:2-[acp] (rxn26643, EC 1.1.1.100)